Curated chemical-gene interactions, Comparative Toxicogenomics Database
Organism: Felis catus

Interactions in context:
- 1,10-phenanthroline inhibits the reaction [the compound results in increased activity of MAPK1 protein] (PMID 15328380)
- 2-(2-amino-3-methoxyphenyl)-4H-1-benzopyran-4-one inhibits the reaction [the compound results in increased activity of MAPK1 protein] (PMID 15328380)
- farnesylthiosalicylic acid inhibits the reaction [the compound results in increased activity of MAPK1 protein] (PMID 15328380)
- the compound results in increased phosphorylation of and results in increased activity of MAPK1 protein (PMID 15328380)
- Mannitol inhibits the reaction [the compound results in increased activity of MAPK1 protein] (PMID 15328380)
- Suramin inhibits the reaction [the compound results in increased activity of MAPK1 protein] (PMID 15328380)
- tyrphostin 51 inhibits the reaction [the compound results in increased activity of MAPK1 protein] (PMID 15328380)
- W 7 inhibits the reaction [the compound results in increased activity of MAPK1 protein] (PMID 15328380)
- 1,10-phenanthroline inhibits the reaction [the compound results in increased activity of MAPK3 protein] (PMID 15328380)
- 2-(2-amino-3-methoxyphenyl)-4H-1-benzopyran-4-one inhibits the reaction [the compound results in increased activity of MAPK3 protein] (PMID 15328380)
- farnesylthiosalicylic acid inhibits the reaction [the compound results in increased activity of MAPK3 protein] (PMID 15328380)
- the compound results in increased phosphorylation of and results in increased activity of MAPK3 protein (PMID 15328380)
- Mannitol inhibits the reaction [the compound results in increased activity of MAPK3 protein] (PMID 15328380)
- Suramin inhibits the reaction [the compound results in increased activity of MAPK3 protein] (PMID 15328380)
- tyrphostin 51 inhibits the reaction [the compound results in increased activity of MAPK3 protein] (PMID 15328380)
- W 7 inhibits the reaction [the compound results in increased activity of MAPK3 protein] (PMID 15328380)
- the compound results in increased phosphorylation of and results in increased activity of MAPK8 protein (PMID 15328380)

Compound: Hydrogen Peroxide (MeSH D006861)
